Phosphoproteomic Analysis as an Approach for Understanding Molecular Mechanisms of cAMP-Dependent Actions
Phosphoproteomic Analysis as an Approach for Understanding Molecular Mechanisms of cAMP-Dependent Actions. Joseph A. Beavo, et al. Mol Pharmacol. 2021 May;99(5):342-357. PMC8058506, F1

Model depicting parts of the classic cAMP-dependent, hormone-stimulated steroid-secretion pathway. In this case, the hormone is luteinizing hormone (LH) binding to the LH receptor. Receptor activation causes a G-protein–dependent activation of cAMP synthesis. The cAMP diffuses to many different compartments in the cell, where it interacts with PKA. The cAMP concentration is also modulated by several different PDEs. Once activated, PKA will phosphorylate and activate several specific proteins in the steroidogenic pathway. One of the best studied is hormone-sensitive lipase (HSL/Lipe), also originally known as CEH, which, acting with PAT proteins, such as perilipin (Plin), stimulates the production of free cholesterol from cholesteryl esters stored in lipid droplets. Another important PKA target is StAR, which assists cholesterol entry into the mitochondria, where much of the conversion of cholesterol to hormone occurs. On a longer time scale, PKA also stimulates the synthesis of several other steroidogenic enzymes, including P450 steroid 17 α-monooxygenase (c17) and 17β-hydroxysteroid dehydrogenase (17b-HSD). Many other enzymes and steps are required for synthesis and may be regulated but are not depicted in this classic model. AC, adenylyl cyclase; SCC, Side Chain Cleavage (Also referred to as P450scc); PAT, acronym for perilipin.
